allyl alcohol
Rattus, Comparative Toxicogenomics Database, MeSH C006463

Allyl alcohol results in decreased expression of protein:
- CYP1A1, CYP1A2, CYP2C11 (PMID 10547960)

Allyl alcohol results in increased expression of protein:
- GPT (PMID 10547960)
